A compound

Properties:
- Formula: C22H34O2
- Exact mass: 330.2559
- Mol weight: 330.50

Reactions:
- Taxa-4(20),11(12)-dien-5alpha-ol + Acetyl-CoA <=> this compound + CoA (R06307, EC 2.3.1.162)
- this compound + [Reduced NADPH---hemoprotein reductase] + Oxygen <=> Taxa-4(20),11(12)-dien-5alpha-acetoxy-10beta-ol + [Oxidized NADPH---hemoprotein reductase] + H2O (R06309, EC 1.14.14.105)
- this compound + [Reduced NADPH---hemoprotein reductase] + Oxygen <=> 5,20-Epoxytaxa-11-en-4alpha-yl acetate + [Oxidized NADPH---hemoprotein reductase] + H2O (R13493, EC 1.14.14.191)

Pathways:
- Diterpenoid biosynthesis (map00904)
- Metabolic pathways (map01100)
- Biosynthesis of secondary metabolites (map01110)

Classification:
- Lipids > PR  Prenol lipids > PR01 Isoprenoids > PR0104 C20 isoprenoids (diterpenes) > PR010439 Taxane and Abeotaxane diterpenoids

This compound is Taxa-4(20),11(12)-dien-5alpha-yl acetate.
KEGG compound C11896
Also called: Taxa-4(20),11-dien-5alpha-yl acetate

Cross-references:
- CAS: 214628-37-2
- PubChem: 14058
- ChEBI: 30042
- LIPIDMAPS: LMPR0104390004
- J-GLOBAL: J1.250.576K
